MNXR95175: ABO blood group (transferase A, alpha 1-3-N-acetylgalactosaminyltransferase; transferase B, alpha 1-3-galactosyltransferase)

Reaction: UDP-N-acetyl-alpha-D-galactosamine (MNXM1100890) + Type IIH glycolipid (MNXM735735) = UDP (MNXM1102128) + (Gal)2 (GalNAc)1 (Glc)1 (GlcNAc)1 (LFuc)1 (Cer)1 (MNXM163978)
Not balanced or not checked.
Compounds:
- UDP-N-acetyl-alpha-D-galactosamine (MNXM1100890; chebi:67138), C17H25N3O17P2, charge -2, SMILES CC(=O)N[C@H]1[C@@H](OP(=O)([O-])OP(=O)([O-])OC[C@H]2O[C@@H](N3C=CC(=O)NC3=O)[C@H](O)[C@@H]2O)O[C@H](CO)[C@H](O)[C@@H]1O
- Type IIH glycolipid (MNXM735735; biggM:fuc12gal14acglcgalgluside_cho)
- UDP (MNXM1102128; chebi:58223), C9H11N2O12P2, charge -3, SMILES O=C1C=CN([C@@H]2O[C@H](COP(=O)([O-])OP(=O)([O-])[O-])[C@@H](O)[C@H]2O)C(=O)N1
- (Gal)2 (GalNAc)1 (Glc)1 (GlcNAc)1 (LFuc)1 (Cer)1 (MNXM163978; biggM:acgalfuc12gal14acglcgalgluside_cho)

The same reaction in each source database:
- BiGG ABO4g_cho (ABO blood group (transferase A, alpha 1-3-N-acetylgalactosaminyltransferase; transferase B, alpha 1-3-galactosyltransferase)): H+ + UDP C9H11N2O12P2 + (Gal)2 (GalNAc)1 (Glc)1 (GlcNAc)1 (LFuc)1 (Cer)1 = UDP-N-acetyl-D-galactosamine + Type IIH glycolipid
